Ortholog: nitrite reductase [NAD(P)H] large subunit
KEGG ortholog K26139
Symbol: nasD, nasB
EC: 1.7.1.4

Reactions catalysed
Ammonia + 3 NAD+ + 2 H2O <=> Nitrite + 3 NADH + 3 H+ (R00787)
Ammonia + 3 NADP+ + 2 H2O <=> Nitrite + 3 NADPH + 3 H+ (R00789)

Pathways
Nitrogen metabolism (map00910)
Metabolic pathways (map01100)
Microbial metabolism in diverse environments (map01120)
Nitrogen cycle (map01310)

Modules
Assimilatory nitrate reduction, nitrate => ammonia (M00531)

Functional classification
Enzymes > 1. Oxidoreductases > 1.7  Acting on other nitrogenous compounds as donors > 1.7.1  With NAD+ or NADP+ as acceptor > 1.7.1.4  nitrite reductase [NAD(P)H]

Genes in model organisms
Bacillus subtilis subsp. subtilis 168: nasD, nasB
Pseudomonas aeruginosa PAO1: nirB

Cross-references
COG: COG1251
GO: 0008942

References
Ogawa K et al. The nasB operon and nasA gene are required for nitrate/nitrite assimilation in Bacillus subtilis. J Bacteriol 177:1409-13 (1995) PMID:7868621
